The Amphiphilic Mitochondrial Targeting Polymer (TMP) Carrier (TMP-C) Family (TC 1.D.250)

Transporter Classification Database family. Class 1: Channels/Pores; subclass 1.D: Non-Ribosomally Synthesized Channels.

The Amphiphilic Mitochondrial Targeting Polymer (TMP) Carrier (TMP-C) Family Pharmacological targeting of mitochondrial ion channels may provide a new direction in cancer therapy (Ma et al. 2024). The opening or closing of these channels can impact mitochondrial function and structure by interfering with intracellular ion homeostasis, thereby regulating cell fate. Nevertheless, their abnormal expression or regulation poses challenges in eliminating cancer cells, and further contributes to metastasis, recurrence, and drug resistance. Ma et al. 2024 developed an engineered mitochondrial targeted delivery system with self-reinforcing potassium ion (K+) influx via amphiphilic mitochondrial targeting polymer (TMP) as carriers to co-deliver natural K+ channel agonists (Dinitrogen oxide, DZX) and artificial K+ channel molecules (5F8). Using this method, DZX specifically activated natural K+ channels, whereas 5F8 assembled artificial K+ channels in the mitochondrial membrane, leading to mitochondrial K+ influx, as well as oxidative stress and activation of the mitochondrial apoptotic pathway. Thus,the synergistic effect of 5F8 and DZX presents greater effectiveness in killing cancer cells than DZX alone, and effectively inhibited tumor recurrence and lung metastasis following surgical resection of breast cancer tumors in animal models. This strategy innovatively integrates antihypertensive drugs with artificial ion channel molecules to inhibit tumor recurrence and metastasis by disrupting intracellular ion homeostasis (Ma et al. 2024).